MNXR170421: reaction in the MetaNetX namespace

Reaction: (3R)-3-hydroxypentanoate (MNXM1092465) + H(+) (MNXM1) + CoA (MNXM727276) = (3R)-3-hydroxypentanoyl-CoA (MNXM1101910) + H2O (WATER)
Mass and charge balanced.
Compounds:
- (3R)-3-hydroxypentanoate (MNXM1092465; chebi:138588), C5H9O3, charge -1, SMILES CC[C@@H](O)CC(=O)[O-]
- H(+) (MNXM1; mnx:PROTON), H, charge 1, SMILES [H+]
- CoA (MNXM727276; chebi:57287), C21H32N7O16P3S, charge -4, SMILES CC(C)(COP(=O)([O-])OP(=O)([O-])OC[C@H]1O[C@@H](N2C=NC3=C2N=CN=C3N)[C@H](O)[C@@H]1OP(=O)([O-])[O-])[C@@H](O)C(=O)NCCC(=O)NCCS
- (3R)-3-hydroxypentanoyl-CoA (MNXM1101910; chebi:138587), C26H40N7O18P3S, charge -4, SMILES CC[C@@H](O)CC(=O)SCCNC(=O)CCNC(=O)[C@H](O)C(C)(C)COP(=O)([O-])OP(=O)([O-])OC[C@H]1O[C@@H](N2C=NC3=C2N=CN=C3N)[C@H](O)[C@@H]1OP(=O)([O-])[O-]
- H2O (WATER; mnx:WATER), H2O, charge 0, SMILES [H]O[H]

The same reaction in each source database:
- Rhea 55084: (3R)-3-hydroxypentanoyl-CoA + H2O = (3R)-3-hydroxypentanoate + CoA + H(+)
